Operon: yebE
Organism: Escherichia coli K-12 MG1655
Source: RegulonDB 14.5
Location: 1929048-1929707, reverse strand
Promoter sequences: the transcription start is the capital letter

Genes in order:
1. yebE (b1846): DUF533 domain-containing inner membrane protein YebE

Transcription units:
- yebE, from promoter yebEp (sigma70), start -25 from yebE, sequence tgcgcatcttttgtctcgatatacattttctgacatcctcatccgctatgctacaggcacTaaaaatggttattgaggagc; activated by CpxR-phosphorylated. Weak evidence.
